Pathway figure: Growth factors mediated mTORC1 and mTORC2 activation
Paper: Targeting the Mammalian Target of Rapamycin (mTOR) in Cancer Therapy: Lessons from Past and Future Perspectives. Marc Dufour, et al. Cancers (Basel). 2011 Jun;3(2):2478-2500. PMC3757428, F2
Candidate Homo sapiens genes, from OCR of the figure and alias matching: PDK1, TSC2, TSC1, RHEB

Caption: Growth factors mediated mTORC1 and mTORC2 activation. The stimulation of growth factor receptors by their ligands leads to the activation of PI3K wich catalyzes the formation of phosphoinositide-3,4,5-tri-phosphate (PIP3). This triggers the translocation of Akt to the membrane where it gets activated by the phosphoinositide-dependent kinase 1 (PDK1). In addition, the activation of Akt requires the phosphorylation by mTORC2. Once activated Akt positively regulates mTORC1 by either inhibiting PRAS40 or TSC2, two negative regulators of mTORC1. mTORC2 activation requires its association to the ribosomes which is enhanced by PI3K activity. Finally, the lipid phosphatase PTEN acts as a negative regulator of this pathway by converting PIP3 into PIP2.
